A glycan

[Properties]
Composition: (GlcN)1 (Ino(acyl)-P)1 (Man)3 (EtN)3 (P)3

[Pathways]
Glycosylphosphatidylinositol (GPI)-anchor biosynthesis (map00563)
Metabolic pathways (map01100)

[Modules]
GPI-anchor biosynthesis, core oligosaccharide (M00065)

The glycan described above: (GlcN)1 (Ino(acyl)-P)1 (Man)3 (EtN)3 (P)3
KEGG glycan G13152
